Reaction: ethyl acetate acetohydrolase
KEGG reaction R12515

[Equation]
Ethyl acetate + H2O <=> Acetate + Ethanol

[Compounds]
  H2O (C00001, H2O)
  Acetate (C00033, C2H4O2)
  Ethanol (C00469, C2H6O)
  Ethyl acetate (C00849, C4H8O2)

[Substrate-product pairs]
  Acetate / Ethyl acetate (RC00020)
  Ethanol / Ethyl acetate (RC00041)

[Enzymes]
  ethyl acetate hydrolase (EC 3.1.1.113)
